# G00013 + 2 H2O <=> G00014 + 2 alpha-D-Mannose
KEGG reaction R05984

[Equation]
G00013 + 2 H2O <=> G00014 + 2 alpha-D-Mannose

[Compounds]
* H2O (C00001, H2O)
* alpha-D-Mannose (C00936, C6H12O6)

[Pathways]
* N-Glycan biosynthesis (map00510)
* Various types of N-glycan biosynthesis (map00513)
* Metabolic pathways (map01100)

[Modules]
* N-glycan biosynthesis, complex type (M00075)

[Enzymes]
* mannosyl-oligosaccharide 1,3-1,6-alpha-mannosidase (EC 3.2.1.114)

[Orthologs]
* alpha-mannosidase II (MAN2, K01231): human MAN2A2, MAN2A1; Arabidopsis GMII

[Cross-references]
* RHEA: 56055
